Pathway: L-histidine degradation into L-glutamate
Organism: Pseudomonas putida (Arthrobacter siderocapsulatus)

Class: Amino-acid degradation

Regulator: Histidine utilization repressor, gene hutC, UniProt P22773
  Function: Repressor which binds to the hutP region in the histidine utilization (hut) operon. It blocks the expression of all the hut genes in the absence of inducer.

Sub-pathway: N-formimidoyl-L-glutamate from L-histidine
Step 1 of 3: Histidine ammonia-lyase, gene hutH, UniProt P21310, EC 4.3.1.3
  L-histidine = trans-urocanate + NH4(+) [RHEA:21232] PMID:10220322, PMID:7947813, PMID:8024588, PMID:8204579, PMID:8239649, PMID:8251759
  Regulation: Inactivated by cyanide, borohydride or bisulfite (PubMed:8239649, PubMed:8251759). Irreversibly inactivated by L-cysteine in the presence of oxygen (PubMed:7947813, PubMed:8239649). Inhibited by EDTA, but a residual activity (20%) is always present, suggesting that maximal activity may require the presence of a metal, probably Zn(2+) (PubMed:8251759).
  Location: Cytoplasm
  Function: Lyase involved in the degradation of histidine (PubMed:35758414). Catalyzes the conversion of histidine to urocanate and ammonia (PubMed:10220322, PubMed:7947813, PubMed:8204579, PubMed:8239649, PubMed:8251759). Can also use L-histidine methyl ester, but not D-histidine (PubMed:8251759). Cannot use N(tele)-methylhistidine (PubMed:35758414).
  Evidence for the pathway: curator inference
Step 2 of 3: Urocanate hydratase, gene hutU, UniProt P25080, EC 4.2.1.49
  4-imidazolone-5-propanoate = trans-urocanate + H2O [RHEA:13101] PMID:7901006
  Cofactors: NAD(+)
  Location: Cytoplasm
  Evidence for the pathway: by sequence model
Step 3 of 3: Imidazolonepropionase, gene hutI, UniProt O31200, EC 3.5.2.7
  4-imidazolone-5-propanoate + H2O = N-formimidoyl-L-glutamate [RHEA:23660]
  Cofactors: Zn(2+), Fe(3+)
  Location: Cytoplasm
  Function: Catalyzes the hydrolytic cleavage of the carbon-nitrogen bond in imidazolone-5-propanoate to yield N-formimidoyl-L-glutamate. It is the third step in the universal histidine degradation pathway.
  Evidence for the pathway: by sequence model

Sub-pathway: L-glutamate from N-formimidoyl-L-glutamate (deiminase route)
Step 2 of 2: N-formylglutamate deformylase, gene hutG, UniProt O31201, EC 3.5.1.68
  N-formyl-L-glutamate + H2O => formate + L-glutamate [RHEA:12476] PMID:3308850
  Regulation: Stimulated by Co(2+) (PubMed:3308850). Fe(2+) is also a good activator, particularly at lower concentrations, but it inhibits slightly the activity when used at concentrations over 0.1 mM (PubMed:3308850). Other divalent metals tested (Cd(2+), Ca(2+), Mn(2+), Zn(2+), Ni(2+) and Mg(2+)) are not effective activators (PubMed:3308850).
  Evidence for the pathway: curator inference (PMID:3308850)
